# Jam2
Organism: Mus musculus
Protein name: Junctional adhesion molecule B

Receptors in cell-cell communication lists:
- F11r (Junctional adhesion molecule A): listed by Baccin 2020, CellChatDB v2, ConnectomeDB2025, NicheNet v1, OmniPath ligrecextra; JAM signalling; cell-cell contact; KEGG: mmu04514; inferred from the human pair; predicted; membrane ligand; curators' verdict: correct; PMID 25119047, 15065765
- Jam3 (Junctional adhesion molecule C): listed by Baccin 2020, CellChatDB v2, ConnectomeDB2025, NicheNet v1; JAM signalling; cell-cell contact; membrane ligand; curators' verdict: correct; PMID 11590146, 12070135, 16093349, 24357068
- Itga4 (Integrin alpha-4): listed by CellTalkDB, ConnectomeDB2025, NicheNet v1; inferred from the human pair; PMID 19740376, 12070135
- Itgb1 (Integrin beta-1): listed by CellTalkDB, ConnectomeDB2025, NicheNet v1; inferred from the human pair; PMID 29920328, 19740376, 12070135
- Jam2 (Junctional adhesion molecule B): listed by Baccin 2020, CellChatDB v2, NicheNet v1; JAM signalling; cell-cell contact; KEGG: mmu04514; membrane ligand; curators' verdict: correct
- Itga3+Itgb1: listed by CellChatDB v2, LIANA mouse consensus; JAM signalling; cell-cell contact; PMID 12070135
- Itga4+Itgb1: listed by Baccin 2020, LIANA mouse consensus; membrane ligand; curators' verdict: correct
- Itgav+Itgb1: listed by CellChatDB v2, LIANA mouse consensus; JAM signalling; cell-cell contact; KEGG: mmu04514
- F2rl2 (Proteinase-activated receptor 3): listed by NicheNet v1; predicted